Ortholog: MAX gene-associated protein
KEGG ortholog K23399
Symbol: MGA

[Pathways]
  Polycomb repressive complex (map03083)

[Diseases]
  Premature ovarian failure (H00627)

[Functional classification]
  KEGG Orthology (KO) > Brite Hierarchies > Protein families: genetic information processing > Chromosome and associated proteins
  Chromosome and associated proteins > Eukaryotic type > Histone modification proteins > Polycomb repressive complex (PRC) and associated proteins > Noncanonical PRC1 (PRC1.6)
  Chromosome and associated proteins > Eukaryotic type > Histone modification proteins > Other histone modification proteins

[Genes in model organisms]
  Homo sapiens (human): MGA
  Mus musculus (house mouse): Mga
  Rattus norvegicus (rat): Mga
  Danio rerio (zebrafish): mgaa

[References]
  Dou Y et al. Physical association and coordinate function of the H3 K4 methyltransferase MLL1 and the H4 K16 acetyltransferase MOF. Cell 121:873-85 (2005) doi:10.1016/j.cell.2005.04.031
